PRKCD (Homo sapiens): relations recorded in HumanCyc
Pathway Commons derived these pairs by rule from the database's reactions. Any PMIDs belong to those reactions, and may not test the pair.

PRKCD catalyses a step that follows the step catalysed by OGA [PMID 11788610].